Text mining of the figure suggests these Homo sapiens genes: RHO, CTNNB1, SOST
Text mining of the figure suggests these Mus musculus genes: Rho, Ctnnb1, Sost

Caption: Connexin hemichannels in mechanotransduction of osteocytes. During FFSS, mechanical forces sensed by osteocytic dendrites are transduced through integrins, αvβ3 and α5β1 (①). αvβ3 integrins induce the fast activation of Panx1/P2XR (purinergic receptor) channels and an increase of intracellular Ca2+ concentration, which propagates as a Ca2+ wave (②). Moreover, αvβ3 integrin induces the activation of focal adhesion kinases, known activators of signal transduction pathways (③). Mechanical loading activates the AKT pathway (④), which promotes the opening of Cx43 hemichannels (⑤) and stabilizes Cx43/α5β1 integrin/14-3-3θ complex, and 14-3-3θ (⑥) facilities the translocation of Cx43 and α5β1 integrin to the cell surface (⑦). The opening of hemichannels leads to a release of factors that promote bone formation and osteocyte survival signaling. For example, PGE2 released by Cx43 hemichannels activates EP2/4 (prostaglandin receptor) that induces the activation of PI3K singling pathway (⑧), which leads to inhibition of GSK3β (⑨), allowing the accumulation of β-catenin required to modulate bone remodeling genes, such as OPG, RANKL and Sost (⑩). Moreover, EP2/4 activates the ERK signaling pathway and through direct protein phosphorylation of Cx43, promotes the closure of hemichannels (⑧).
Paper: The Role of Connexin Channels in the Response of Mechanical Loading and Unloading of Bone. Manuel A. Riquelme, et al. Int J Mol Sci. 2020 Feb;21(3):1146. PMC7038207, F2
Pathway figure: Connexin hemichannels in mechanotransduction of osteocytes
